Pathway figure: This schematic diagram depicts the signaling pathways that possibly drive BAVM pathology
Paper: Linking Brain Arteriovenous Malformations With Anorectal Hemorrhoids: A Clinical and Anatomical Review. Joshua A. Cuoco, et al. Anat Rec (Hoboken). 2017 Nov;300(11):1973-1980. PMC5655777, Figure 2
Automatic matches of the figure's words to Homo sapiens gene names (unchecked): SMAD2, SMAD3, SMAD4

Caption: This schematic diagram depicts the signaling pathways that possibly drive BAVM pathology. In brief, TGF‐β or BMP binds to TGFβR‐II and BMPR‐II, respectively. Activated TGFβR‐II and BMPR‐II phosphorylate their respective type I receptor proteins. TGFβR‐II activates ALK‐1 and ALK‐4/5 whereas BMPR‐II activates ALK‐1 and ALK‐3/6. ALK‐1 will activate SMADs 2 and 3 as well as SMADs 1, 5, and 8 in their respective signaling pathways. Both SMAD complexes further associate with SMAD4, translocate to the nucleus and activate gene transcription contributing to BAVMs pathology. ENG is a coreceptor regulator of TGFßR‐II and BMPR‐II and attenuates the activity of both signaling pathways. Mutated ENG will result in constitutive activity of the TGF‐β signaling pathway downstream. *Indicates mutated proteins identified in hereditary hemorrhagic telangiectasia. Intracranial hemorrhage can be better understood by characterizing key molecular mechanisms responsible for the onset of BAVMs. No single genetic abnormality accounts for a large number of cases of the disease. Instead, many genes hit across different patients, each with a relatively small effect on ICH risk. Abbreviations: TGF‐β—transforming growth factor‐β; BMP—bone morphogenic protein; TGFβR‐II—transforming growth factor‐β receptor type II; BMPR‐II—bone morphogenic protein receptor type II; ALK—activin‐like kinase; SMAD—small body size/mothers against decapentaplegic.
